NAD(+) biosynthesis in Aspergillus nidulans (strain FGSC A4 / ATCC 38163 / CBS 112.46 / NRRL 194 / M139) (Emericella nidulans)

Class: Cofactor biosynthesis

Sub-pathway: quinolinate from L-kynurenine
Step 1 of 3: Kynurenine 3-monooxygenase, gene bna4, UniProt Q5B2N0, EC 1.14.13.9
  L-kynurenine + NADPH + O2 + H(+) = 3-hydroxy-L-kynurenine + NADP(+) + H2O [RHEA:20545]
  Cofactors: FAD
  Location: Mitochondrion outer membrane
  Evidence for the pathway: by sequence model
Step 2 of 3: Kynureninase 1, gene bna5-1, UniProt Q5B0H8, EC 3.7.1.3
  L-kynurenine + H2O = anthranilate + L-alanine + H(+) [RHEA:16813]
  3-hydroxy-L-kynurenine + H2O = 3-hydroxyanthranilate + L-alanine + H(+) [RHEA:25143]
  Cofactors: pyridoxal 5'-phosphate
  Location: Cytoplasm
  Function: Catalyzes the cleavage of L-kynurenine (L-Kyn) and L-3-hydroxykynurenine (L-3OHKyn) into anthranilic acid (AA) and 3-hydroxyanthranilic acid (3-OHAA), respectively.
  Evidence for the pathway: by sequence model
Step 2 of 3: Kynureninase 2, gene bna5-2, UniProt Q5BC73, EC 3.7.1.3
  L-kynurenine + H2O = anthranilate + L-alanine + H(+) [RHEA:16813]
  3-hydroxy-L-kynurenine + H2O = 3-hydroxyanthranilate + L-alanine + H(+) [RHEA:25143]
  Cofactors: pyridoxal 5'-phosphate
  Location: Cytoplasm
  Evidence for the pathway: by sequence model
